(Gal)1(GlcNAc)3(LFuc)1(Man)3(Asn)1 (cpd21742) in ModelSEED biochemistry

KEGG G13057

Formed in:
- UDP-galactose + (GlcNAc)3(LFuc)1(Man)3(Asn)1 <=> UDP + (Gal)1(GlcNAc)3(LFuc)1(Man)3(Asn)1 (rxn39951)
Consumed in:
- H2O + (Gal)1(GlcNAc)3(LFuc)1(Man)3(Asn)1 <=> N-Acetyl-D-glucosamine + (Gal)1(GlcNAc)2(LFuc)1(Man)3(Asn)1 (rxn39952)